# CAND1-CUL4B-RBX1 complex

Organism: Homo sapiens

## Subunits
Cullin-associated NEDD8-dissociated protein 1 (CAND1, UniProt Q86VP6). Key assembly factor of SCF (SKP1-CUL1-F-box protein) E3 ubiquitin ligase complexes that promotes the exchange of the substrate-recognition F-box subunit in SCF complexes, thereby playing a key role in the cellular repertoire of SCF complexes. Acts as a F-box protein exchange factor. The exchange activity of CAND1 is coupled with cycles of neddylation conjugation: in the deneddylated state, cullin-binding CAND1 binds CUL1-RBX1, increasing dissociation of the SCF complex and promoting exchange of the F-box protein. Probably plays a similar role in other cullin-RING E3 ubiquitin ligase complexes.
Cullin-4B (CUL4B, UniProt Q13620). Core component of multiple cullin-RING-based E3 ubiquitin-protein ligase complexes which mediate the ubiquitination and subsequent proteasomal degradation of target proteins. The functional specificity of the E3 ubiquitin-protein ligase complex depends on the variable substrate recognition subunit. CUL4B may act within the complex as a scaffold protein, contributing to catalysis through positioning of the substrate and the ubiquitin-conjugating enzyme. Plays a role as part of the E3 ubiquitin-protein ligase complex in polyubiquitination of CDT1, histone H2A, histone H3 and histone H4 in response to radiation-induced DNA damage. Targeted to UV damaged chromatin by DDB2 and may be important for DNA repair and DNA replication. Required for ubiquitination of cyclin E, and consequently, normal G1 cell cycle progression. Regulates the mammalian target-of-rapamycin (mTOR) pathway involved in control of cell growth, size and metabolism. Specific CUL4B regulation of the mTORC1-mediated pathway is dependent upon 26S proteasome function and requires interaction between CUL4B and MLST8.
E3 ubiquitin-protein ligase RBX1 (RBX1, UniProt P62877), EC 6.3.2.-. E3 ubiquitin ligase component of multiple cullin-RING-based E3 ubiquitin-protein ligase complexes which mediate the ubiquitination and subsequent proteasomal degradation of target proteins, including proteins involved in cell cycle progression, signal transduction, transcription and transcription-coupled nucleotide excision repair. The functional specificity of the E3 ubiquitin-protein ligase complexes depends on the variable substrate recognition components. As a component of the CSA complex promotes the ubiquitination of ERCC6 resulting in proteasomal degradation. Through the RING-type zinc finger, seems to recruit the E2 ubiquitination enzyme, like CDC34, to the complex and brings it into close proximity to the substrate. Probably also stimulates CDC34 autoubiquitination. May be required for histone H3 and histone H4 ubiquitination in response to ultraviolet and for subsequent DNA repair. Promotes the neddylation of CUL1, CUL2, CUL4 and CUL4 via its interaction with UBE2M. Involved in the ubiquitination of KEAP1, ENC1 and KLHL41. In concert with ATF2 and CUL3, promotes degradation of KAT5 thereby attenuating its ability to acetylate and activate ATM.